Reaction: DNA + ATP <-> Diphosphate + DNA (SABIO-RK)

Human immunodeficiency virus: RNA-directed DNA polymerase (EC 2.7.7.49). Source: Nucleotide specificity of HIV-1 reverse transcriptases with amino acid substitutions affecting Ala-114 (PMID 15548134).
  - DNA + ATP => DNA + Diphosphate; rate law Michaelis-Menten; recombinant; pH 7, 37 °C; Km(ATP) 0.00062 ± 0.000184 M, kcat 0.01717 ± 0.005333 s^-1, concentration(DNA) 3e-08 M, concentration(unknown compound) 1.5e-09 to 8e-09 M, kcat/Km(ATP) 28.33 M^-1 s^-1, concentration(ATP) 0.0001 to 0.0075 M
  - DNA + ATP => Diphosphate + DNA
  - DNA + ATP => DNA + Diphosphate